Metabolic plasticity supporting CSC adaptability and stemness within the TME
The metabolic plasticity of cancer stem cells: bidirectional crosstalk with organ-resident cells. Junseok Jang, et al. Exp Mol Med. 2026 Jun;58(6). PMC13323371, F1

Within the TME, CSCs are exposed to various signals from immune cells, stromal cells, organ-specific parenchymal cells and other environmental factors. In response, CSCs actively engage in interconnected metabolic pathways, including redox balance, adaptive glucose and energy metabolism, lipid metabolism, amino acid metabolism and epigenetic–metabolic crosstalk, to support metabolic adaptation and maintain stemness. This figure offers a conceptual framework summarizing the key metabolic features of CSCs that collectively enable their adaptability and persistence within diverse TME. Ac-CoA, acetyl-coenzyme A; Arg, arginine; α-KG, α-ketoglutarate; Cys, cysteine; Gln, glutamine; Lys, lysine; Met, methionine; NAD, nicotinamide adenine dinucleotide; PPP, pentose phosphate pathway; SAM, S-adenosyl-L-methionine. Figure created in BioRender. Jang, J. (2026) https://BioRender.com/e9f60xu
